MNXR99065: coenzyme F430 precursor synthase 3 (reduction)

Reaction: NADH + Coenzyme F430 precursor 2 = Coenzyme f430 precursor 3 + NAD(+)
Not balanced or not checked.

The same reaction in each source database:
- BiGG F430S3: Nicotinamide adenine dinucleotide + Coenzyme f430 precursor 3 = H+ + Nicotinamide adenine dinucleotide - reduced + Coenzyme F430 precursor 2
- ModelSEED rxn10510 (coenzyme F430 precursor synthase 3 (reduction); F430S3): NADH + H+ + coenzyme F430 precursor 2 = NAD + coenzyme f430 precursor 3
